Ankrah2021 - Genome scale metabolic model of Drosophila gut microbe Acetobacter tropicalis (BioModels MODEL2002040004): Chorismate biosynthesis
Organism: Acetobacter tropicalis
9 reactions and 9 genes.

reaction | equation | compartment | EC | gene rule | PMID
DDPA: 3-deoxy-D-arabino-heptulosonate 7-phosphate synthetase | D-Erythrose 4-phosphate + H2O + Phosphoenolpyruvate => 2-Dehydro-3-deoxy-D-arabino-heptonate 7-phosphate + Phosphate | cytoplasm | 2.5.1.54 | AtDm6_2053 | -
DHQS: 3-dehydroquinate synthase | 2-Dehydro-3-deoxy-D-arabino-heptonate 7-phosphate => 3-Dehydroquinate + Phosphate | cytoplasm | 4.2.3.4 | AtDm6_1367 | -
DHQTi: 3-dehydroquinate dehydratase, irreversible | 3-Dehydroquinate => 3-Dehydroshikimate + H2O | cytoplasm | 4.2.1.10 | AtDm6_1879 or AtDm6_2511 | -
SHK3Dr: Shikimate dehydrogenase | 3-Dehydroshikimate + H+ + NADPH <=> NADP+ + Shikimate | cytoplasm | 1.1.1.25 | AtDm6_0328 or AtDm6_2513 | -
SHKK: Shikimate kinase | ATP + Shikimate => ADP + H+ + Shikimate 5-phosphate | cytoplasm | 2.7.1.71 | AtDm6_1367 | -
PSCVT: 3-phosphoshikimate 1-carboxyvinyltransferase | Phosphoenolpyruvate + Shikimate 5-phosphate <=> 5-O-(1-Carboxyvinyl)-3-phosphoshikimate + Phosphate | cytoplasm | 2.5.1.19 | AtDm6_1112 | -
CHORS: Chorismate synthase | 5-O-(1-Carboxyvinyl)-3-phosphoshikimate => chorismate + Phosphate | cytoplasm | 4.2.3.5 | AtDm6_2954 | -
SHK3D_PQQ | 3-Dehydroshikimate + Reduced pyrroloquinoline-quinone => Pyrroloquinoline-quinone + Shikimate | cytoplasm | 1.1.5.8 | AtDm6_0185 | -
QUINDH_PQQ | Pyrroloquinoline-quinone + Quinate => 3-Dehydroquinate + H+ + Reduced pyrroloquinoline-quinone | cytoplasm | 1.1.5.8 | AtDm6_0185 | -

Genes: AtDm6_0185, AtDm6_2053, AtDm6_1367, AtDm6_1879, AtDm6_2511, AtDm6_0328, AtDm6_2513, AtDm6_1112, AtDm6_2954